Reaction: mercaptoethanol + O-phospho-L-homoserine = L-ethionine + phosphate
Not balanced or not checked.
Compounds:
- mercaptoethanol (MNXM1093356; chebi:41218), C2H6OS, charge 0, SMILES OCCS
- O-phospho-L-homoserine (MNXM1334; chebi:57590), C4H8NO6P, charge -2, SMILES [NH3+][C@@H](CCOP(=O)([O-])[O-])C(=O)[O-]
- L-ethionine (MNXM17589; chebi:4886), C6H13NO2S, charge 0, SMILES CCSCC[C@H](N)C(=O)O
- phosphate (MNXM9; chebi:43474), HO4P, charge -2, SMILES [H]OP(=O)([O-])[O-]

The same reaction in each source database:
- SABIO-RK: 2-Mercaptoethanol + O-Phospho-L-homoserine = Phosphate + S-Ethyl-L-homocysteine

Names: cystathionine gamma-synthase
EC numbers: 2.5.1.48 (cystathionine gamma-synthase)
Source identifiers: SABIO-RK 13257
MetaNetX MNXR131889
